Organism: Staphylococcus aureus
Category: Drug Action

Description
The VanA-type vancomycin resistance pathway enables enterococcal bacteria to resist the action of the glycopeptide antibiotic vancomycin. This pathway involves a series of genes organized in an the VanA operon, which encodes enzymes and regulatory proteins that alter the bacterial cell wall, making it resistant to vancomycin. The operon is made up of 7 genes which can be divided into regulatory (vanR and vanS), resistance (vanH, vanA and vanX) and accessory genes (vanY and vanZ). The vanR gene is a response regulator that is part of a two-component regulatory system and activates transcription once phosphorylated by histidine kinase that is encoded by vanS, after detecting vancomycin. The vanH gene encodes an e D-lactate dehydrogenase, which converts pyruvate to D-lactate, a precursor for the altered peptidoglycan precursor (to counteract the effects of vancomycin, which targets the peptidoglycan by binding to D-alanine-D-alanine terminus of the peptide chains, inhibiting cell wall synthesis). A D-Ala-D-Ala dipeptidase, encoded by the vanX gene, hydrolyzes D-Ala-D-Ala dipeptides thus preventing their integration into the peptidoglycan and subsequent peptidoglycan formation in the presence of vancomycin. vanA encodes a D-alanine D-alanine ligase which synthesizes the D-Ala-D-Lac dipeptide that replaces the normal D-Ala-D-Ala in the peptidoglycan precursor, thereby reducing vancomycin's binding affinity. Additionally, the accessory gene vanY, encodes a D,D-carboxypeptidase that, ensures that only D-Ala-D-Lac is used in cell wall synthesis by eliminating the terminal D-alanine residue from peptidoglycan precursors while VanZ confers teicoplanin resistance through an unknown mechanism.

Proteins
Histidine kinase; DNA-directed RNA polymerase subunit beta'; DNA-directed RNA polymerase subunit alpha; DNA-directed RNA polymerase subunit omega; DNA-directed RNA polymerase subunit beta; D-lactate dehydrogenase; D-alanine--D-alanine ligase; D-alanyl-D-alanine dipeptidase; RpoA

Genes in the diagram
vanS, vanR, rpoC, rpoA, rpoZ, rpoB, vanH, vanA, vanX, vanY, vanZ

Compounds and other labels in the diagram
D-Alanyl-D-alanine; Phosphate; Promoter; Protein; Vancomycin

Pathway: Vancomycin resistance Action Pathway (VanA operon) (PW292441)